# Dolasetron (INN)
KEGG drug D07867

Properties
- Formula: C19H20N2O3
- Exact mass: 324.1474
- Mol weight: 324.37

Efficacy
- Anti-emetic, Antimigraine, Serotonin 5-HT3 receptor antagonist

Pathways of the targets
- Serotonergic synapse (hsa04726)

Metabolism
- Enzyme: CYP2D6, CYP3A

Class
- Gastrointestinal agent
- DG01489  5-HT3-receptor antagonist
- DG01762  Antiemetic
- Metabolizing enzyme substrate
- DG01644  CYP2D6 substrate
- DG01633  CYP3A/CYP3A4 substrate

Classification
- Anatomical Therapeutic Chemical (ATC) classification > A ALIMENTARY TRACT AND METABOLISM > A04 ANTIEMETICS AND ANTINAUSEANTS > A04A ANTIEMETICS AND ANTINAUSEANTS > A04AA Serotonin (5HT3) antagonists > A04AA04 Dolasetron
- Drug groups > Gastrointestinal agent > DG01489  5-HT3-receptor antagonist > DG00063  Dolasetron
- Drug groups > Gastrointestinal agent > DG01762  Antiemetic > DG00063  Dolasetron
- Drug groups > Metabolizing enzyme substrate > DG01644  CYP2D6 substrate > DG00063  Dolasetron
- Drug groups > Metabolizing enzyme substrate > DG01633  CYP3A/CYP3A4 substrate > DG00063  Dolasetron
- Target-based classification of drugs > Ion channels > Ligand-gated ion channels > Serotonin > HTR3
- Drug metabolizing enzymes and transporters [br08309.html] > Drug metabolizing enzymes

Comment
- Same as: C07866
- ATC code: A04AA04
- Chemical structure group: DG00063

Cross-references
- CAS: 115956-12-2
- PubChem: 96024563
- ChEBI: 4682
- LigandBox: D07867
- J-GLOBAL: J332.097I
